A KEGG ortholog group

Pathways
* Oxidative phosphorylation (map00190)
* Metabolic pathways (map01100)

Modules
* Cytochrome c oxidase, prokaryotes (M00155)

Functional classification
* Enzymes > 7. Translocases > 7.1  Catalysing the translocation of protons > 7.1.1  Linked to oxidoreductase reactions > 7.1.1.9  cytochrome-c oxidase

Name of this ortholog: cytochrome c oxidase subunit I
KEGG ortholog K02274
Symbol: coxA, ctaD
EC: 7.1.1.9

Genes in model organisms
* Bacillus subtilis subsp. subtilis 168: ctaD
* Mycobacterium tuberculosis H37Rv: ctaD
* Pseudomonas aeruginosa PAO1: coxA
* Synechocystis sp. PCC 6803: ctaD

Cross-references
* COG: COG0843
* GO: 0004129
* TC: 3.D.4.2 3.D.4.3 3.D.4.4 3.D.4.6

References
* Schmetterer G et al. The coxBAC operon encodes a cytochrome c oxidase required for heterotrophic growth in the cyanobacterium Anabaena variabilis strain ATCC 29413. J Bacteriol 183:6429-34 (2001) doi:10.1128/JB.183.21.6429-6434.2001
